ACVR2B (activin A receptor type 2B)
Homo sapiens, CollecTRI2

Regulator class: other regulator or complex
Content: signed links from curated resources and from text mining of abstracts (ExTRI2); counts in brackets are statements of an increase or a decrease

Repressed targets (1):
- HAMP (hepcidin antimicrobial peptide): GOA; PMID 18326817
